Relations of Homo sapiens NEUROG1 in Comparative Toxicogenomics Database, through Pathway Commons

NEUROG1 is affected by 1,1-bis(2-aminoethyl)-2-hydroxy-3-oxotriazane [PMID 16580782]; Arsenic [PMID 25304211]; Resveratrol [PMID 23557933]; S-(1,2-dichlorovinyl)-L-cysteine [PMID 35811015]; all-trans-retinoic acid [PMID 18599177]; arsenite(3-) [PMID 23974009]; benzo[a]pyrene [PMID 27901495]; bisphenol A [PMID 31400064, 31601247, 31610501]; bucladesine [PMID 31400064]; carbamazepine [PMID 25524013]; cyclosporin A [PMID 27989131]; dexamethasone [PMID 25136773]; genistein [PMID 25136773]; lead(0) [PMID 24519525, 28903495]; lipopolysaccharide [PMID 35811015]; methylmercury chloride [PMID 34089799]; methylmercury compound [PMID 31400064]; paracetamol [PMID 22230336]; paraquat [PMID 25314302, 30698896, 31400064]; rotenone [PMID 29955902]; valproic acid [PMID 25524013, 25979313].